Regulated entity: nitric oxide
Type: small molecule
Organism: Homo sapiens
Identifier: CHEBI:16480

Curated causal relations that act on it:
- DDAH2 (Putative hydrolase DDAH2) up-regulates the quantity of nitric oxide (small molecule) (indirect).
  Evidence (PMID 33850055): Upon viral infection, DDAH2 relocated to mitochondria, where it induced the production of nitric oxide (NO) and the activation of dynamin-related protein 1 (Drp1)
- NOS2 (Nitric oxide synthase, inducible) up-regulates nitric oxide (small molecule) (indirect).
  Evidence (PMID 7537672; Homo sapiens): Activation with lipopolysaccharide induces macrophages to produce the enzymes arginase and nitric oxide (NO) synthase. Both enzymes use as a substrate the ammino acid L-arginine, which can be either hydrolyzed by arginase to urea and ornithine or oxidized by NO synthase to NO and citrulline
- MTARC1 (Mitochondrial amidoxime-reducing component 1) up-regulates the quantity of nitric oxide (small molecule) by chemical modification.
  Evidence (PMID 24500710; Homo sapiens): our results indicate that mARC can generate nitric oxide (NO) from nitrite when forming an electron transfer chain with NADH, cytochrome b5, and NADH-dependent cytochrome b5 reductase. expression of mARC-1 in HEK cells using a lentivirus vector was used to confirm cellular nitrite reduction to NO.
- NOS1 (Nitric oxide synthase 1) up-regulates the quantity of nitric oxide (small molecule) by chemical modification.
  Evidence (PMID 21890489; Homo sapiens): Nitric oxide (NO), the smallest signalling molecule known, is produced by three isoforms of NO synthase (NOS; EC 1.14.13.39). They all utilize l-arginine and molecular oxygen as substrates
- NOS3 (Nitric oxide synthase 3) up-regulates the quantity of nitric oxide (small molecule) by chemical modification.
  Evidence (PMID 24379783; Homo sapiens): Nitric oxide (NO) is a major mediator of endothelial function and is synthesized in endothelial cells by endothelial nitric oxide synthase (eNOS).